peptidyl-tRNA hydrolase
Rhea reaction RHEA:54448 (part 2 of 3)

Enzyme classification: EC 3.1.1.29, peptidyl-tRNA hydrolase
Equation: an N-acyl-L-alpha-aminoacyl-tRNA + H2O = an N-acyl-L-amino acid + a tRNA + H(+)
Left side:
- an N-acyl-L-alpha-aminoacyl-tRNA: GENERIC:13883; reactive part 3'-(N-acyl-L-alpha-aminoacyl)adenylyl 3'-end residue (CHEBI:138191)
- H2O [water]: CHEBI:15377; formula H2O, charge 0; SMILES O
Right side:
- an N-acyl-L-amino acid [N-acyl-L-α-amino acid anion]: CHEBI:59874; formula C3H2NO3R2, charge -1; SMILES [1*][C@H](NC([2*])=O)C(=O)[O-]
- a tRNA: GENERIC:10123; reactive part AMP 3'-end residue (CHEBI:78442)
- H(+) [hydron]: CHEBI:15378; formula H, charge 1; SMILES [H+]
Reaction SMILES (left to right): *C(=O)N[C@@H](*)C(=O)O[C@H]1[C@@H](O)[C@H](N2C=NC3=C2N=CN=C3N)O[C@@H]1COP(*)(=O)[O-].[H]O[H]>>[1*][C@H](NC([2*])=O)C(=O)[O-].*P(=O)([O-])OC[C@H]1O[C@@H](N2C=NC3=C(N)N=CN=C32)[C@H](O)[C@@H]1O.[H+]
Status: approved, chemically balanced.
Gene Ontology function: GO:0004045 peptidyl-tRNA hydrolase activity
Cross-references: EcoCyc AMINOCYL-TRNA-HYDROLASE-RXN; MetaCyc AMINOCYL-TRNA-HYDROLASE-RXN; KEGG R04238
General form of 1 reaction(s):
- N-acetylglycyl-tRNA(Gly) + H2O = N-acetylglycine + tRNA(Gly) + H(+) (RHEA:81979)

- Escherichia coli (strain K12 / DH10B): pth, Peptidyl-tRNA hydrolase (B1XAP5; by sequence model)
- Escherichia coli (strain K12 / MC4100 / BW2952): pth, Peptidyl-tRNA hydrolase (C4ZTP5; by sequence model)
- Escherichia coli (strain SE11): pth, Peptidyl-tRNA hydrolase (B6I9R9; by sequence model)
- Escherichia coli (strain SMS-3-5 / SECEC): pth, Peptidyl-tRNA hydrolase (B1LH96; by sequence model)
- Escherichia coli (strain UTI89 / UPEC): pth, Peptidyl-tRNA hydrolase (Q1RCN4; by sequence model)
- Escherichia coli O127:H6 (strain E2348/69 / EPEC): pth, Peptidyl-tRNA hydrolase (B7UQ92; by sequence model)
- Escherichia coli O139:H28 (strain E24377A / ETEC): pth, Peptidyl-tRNA hydrolase (A7ZKX7; by sequence model)
- Escherichia coli O157:H7: pth, Peptidyl-tRNA hydrolase (P0A7D3; by sequence model)
- Escherichia coli O157:H7 (strain EC4115 / EHEC): pth, Peptidyl-tRNA hydrolase (B5YXM2; by sequence model)
- Escherichia coli O17:K52:H18 (strain UMN026 / ExPEC): pth, Peptidyl-tRNA hydrolase (B7N415; by sequence model)
- Escherichia coli O45:K1 (strain S88 / ExPEC): pth, Peptidyl-tRNA hydrolase (B7MKA6; by sequence model)
- Escherichia coli O6:H1 (strain CFT073 / ATCC 700928 / UPEC): pth, Peptidyl-tRNA hydrolase (P0A7D2; by sequence model)
- Escherichia coli O6:K15:H31 (strain 536 / UPEC): pth, Peptidyl-tRNA hydrolase (Q0TIG6; by sequence model)
- Escherichia coli O7:K1 (strain IAI39 / ExPEC): pth, Peptidyl-tRNA hydrolase (B7NUX0; by sequence model)
- Escherichia coli O8 (strain IAI1): pth, Peptidyl-tRNA hydrolase (B7LXB9; by sequence model)
- Escherichia coli O81 (strain ED1a): pth, Peptidyl-tRNA hydrolase (B7MTY8; by sequence model)
- Escherichia coli O9:H4 (strain HS): pth, Peptidyl-tRNA hydrolase (A7ZZE0; by sequence model)
- Escherichia fergusonii (strain ATCC 35469 / DSM 13698 / CCUG 18766 / IAM 14443 / JCM 21226 / LMG 7866 / NBRC 102419 / NCTC 12128 / CDC 0568-73): pth, Peptidyl-tRNA hydrolase (B7LSI6; by sequence model)
- Exiguobacterium artemiae (strain DSM 17290 / CCUG 55495 / CIP 109462 / JCM 13490 / 255-15) (Exiguobacterium sibiricum): pth, Peptidyl-tRNA hydrolase (B1YGP7; by sequence model)
- Exiguobacterium sp. (strain ATCC BAA-1283 / AT1b): pth, Peptidyl-tRNA hydrolase (C4KZU9; by sequence model)
- Fervidobacterium nodosum (strain ATCC 35602 / DSM 5306 / Rt17-B1): pth, Peptidyl-tRNA hydrolase (A7HKM4; by sequence model)
- Finegoldia magna (strain ATCC 29328 / DSM 20472 / WAL 2508) (Peptostreptococcus magnus): pth, Peptidyl-tRNA hydrolase (B0S0D9; by sequence model)
- Fowlpox virus (strain NVSL) (FPV): FPV029, Putative peptidyl-tRNA hydrolase (Q9J5H2)
- Francisella philomiragia subsp. philomiragia (strain ATCC 25017 / CCUG 19701 / FSC 153 / O#319-036): pth, Peptidyl-tRNA hydrolase (B0TZF5; by sequence model)
- Francisella tularensis subsp. holarctica (strain FTNF002-00 / FTA): pth, Peptidyl-tRNA hydrolase (A7NBY0; by sequence model)
- Francisella tularensis subsp. holarctica (strain LVS): pth, Peptidyl-tRNA hydrolase (Q2A3N5; by sequence model)
- Francisella tularensis subsp. holarctica (strain OSU18): pth, Peptidyl-tRNA hydrolase (Q0BM46; by sequence model)
- Francisella tularensis subsp. mediasiatica (strain FSC147): pth, Peptidyl-tRNA hydrolase (B2SH51; by sequence model)
- Francisella tularensis subsp. novicida (strain ATCC 15482 / CCUG 33449 / U112): pth, Peptidyl-tRNA hydrolase (A0Q6M6; by sequence model)
- Francisella tularensis subsp. tularensis (strain FSC 198): pth, Peptidyl-tRNA hydrolase (Q14IE8; by sequence model)
- Francisella tularensis subsp. tularensis (strain SCHU S4 / Schu 4): pth, Peptidyl-tRNA hydrolase (Q5NGZ6; by sequence model)
- Francisella tularensis subsp. tularensis (strain WY96-3418): pth, Peptidyl-tRNA hydrolase (A4IY63; by sequence model)
- Frankia alni (strain DSM 45986 / CECT 9034 / ACN14a): pth, Peptidyl-tRNA hydrolase (Q0RCD6; by sequence model)
- Frankia casuarinae (strain DSM 45818 / CECT 9043 / HFP020203 / CcI3): pth, Peptidyl-tRNA hydrolase (Q2J5Z1; by sequence model)
- Fusobacterium nucleatum subsp. nucleatum (strain ATCC 25586 / DSM 15643 / BCRC 10681 / CIP 101130 / JCM 8532 / KCTC 2640 / LMG 13131 / VPI 4355): pth, Peptidyl-tRNA hydrolase (Q8RIJ5; by sequence model)
- Gemmatimonas aurantiaca (strain DSM 14586 / JCM 11422 / NBRC 100505 / T-27): pth, Peptidyl-tRNA hydrolase (C1A7P9; by sequence model)
- Geobacillus kaustophilus (strain HTA426): pth, Peptidyl-tRNA hydrolase (Q5L3U7; by sequence model)
- Geobacillus sp. (strain WCH70): pth, Peptidyl-tRNA hydrolase (C5D374; by sequence model)
- Geobacillus thermodenitrificans (strain NG80-2): pth, Peptidyl-tRNA hydrolase (A4IJC9; by sequence model)
- Geobacter metallireducens (strain ATCC 53774 / DSM 7210 / GS-15): pth, Peptidyl-tRNA hydrolase (Q39RR0; by sequence model)
- Geobacter sp. (strain M21): pth, Peptidyl-tRNA hydrolase (C6E501; by sequence model)
- Geobacter sulfurreducens (strain ATCC 51573 / DSM 12127 / PCA): pth, Peptidyl-tRNA hydrolase (Q74FE6; by sequence model)
- Geotalea daltonii (strain DSM 22248 / JCM 15807 / FRC-32) (Geobacter daltonii): pth, Peptidyl-tRNA hydrolase (B9M5U5; by sequence model)
- Geotalea uraniireducens (strain Rf4) (Geobacter uraniireducens): pth, Peptidyl-tRNA hydrolase (A5G7R5; by sequence model)
- Gillisella ampelina (strain ATCC BAA-846 / DSM 112012 / S4) (Agrobacterium vitis): pth, Peptidyl-tRNA hydrolase (B9JZ39; by sequence model)
- Glaesserella parasuis serovar 5 (strain SH0165) (Haemophilus parasuis): pth, Peptidyl-tRNA hydrolase (B8F503; by sequence model)
- Gloeobacter violaceus (strain ATCC 29082 / PCC 7421): pth, Peptidyl-tRNA hydrolase (Q7NN75; by sequence model)
- Gluconobacter oxydans (strain 621H) (Gluconobacter suboxydans): pth, Peptidyl-tRNA hydrolase (Q5FRT7; by sequence model)
- Granulibacter bethesdensis (strain ATCC BAA-1260 / CGDNIH1): pth, Peptidyl-tRNA hydrolase (Q0BPN7; by sequence model)
- Haemophilus ducreyi (strain 35000HP / ATCC 700724): pth, Peptidyl-tRNA hydrolase (Q7VMI1; by sequence model)
- Haemophilus influenzae (strain 86-028NP): pth, Peptidyl-tRNA hydrolase (Q4QNE8; by sequence model)
- Haemophilus influenzae (strain ATCC 51907 / DSM 11121 / KW20 / Rd): pth, Peptidyl-tRNA hydrolase (P44682; by sequence model)
- Haemophilus influenzae (strain PittGG): pth, Peptidyl-tRNA hydrolase (A5UGR0; by sequence model)
- Hahella chejuensis (strain KCTC 2396): pth, Peptidyl-tRNA hydrolase (Q2SLA3; by sequence model)
- Halalkalibacterium halodurans (strain ATCC BAA-125 / DSM 18197 / FERM 7344 / JCM 9153 / C-125) (Bacillus halodurans): pth, Peptidyl-tRNA hydrolase (Q9KGJ3; by sequence model)
- Haloarcula marismortui (strain ATCC 43049 / DSM 3752 / JCM 8966 / VKM B-1809) (Halobacterium marismortui): pth, Peptidyl-tRNA hydrolase (Q5V1D3; by sequence model)
- Halobacterium salinarum (strain ATCC 29341 / DSM 671 / R1): pth, Peptidyl-tRNA hydrolase (B0R2Y5; by sequence model)
- Halobacterium salinarum (strain ATCC 700922 / JCM 11081 / NRC-1) (Halobacterium halobium): pth, Peptidyl-tRNA hydrolase (P61414)
- Haloquadratum walsbyi (strain DSM 16790 / HBSQ001): pth, Peptidyl-tRNA hydrolase (Q18KN8; by sequence model)
- Halorhodospira halophila (strain DSM 244 / SL1) (Ectothiorhodospira halophila (strain DSM 244 / SL1)): pth, Peptidyl-tRNA hydrolase (A1WVQ1; by sequence model)
- Halorubrum lacusprofundi (strain ATCC 49239 / DSM 5036 / JCM 8891 / ACAM 34): pth, Peptidyl-tRNA hydrolase (B9LTP1; by sequence model)
- Helicobacter acinonychis (strain Sheeba): pth, Peptidyl-tRNA hydrolase (Q17V73; by sequence model)
- Helicobacter hepaticus (strain ATCC 51449 / 3B1): pth, Peptidyl-tRNA hydrolase (Q7VG29; by sequence model)
- Helicobacter pylori (strain ATCC 700392 / 26695) (Campylobacter pylori): pth, Peptidyl-tRNA hydrolase (P56077; by sequence model)
- Helicobacter pylori (strain DSM 105292 / G27): pth, Peptidyl-tRNA hydrolase (B5Z9B6; by sequence model)
- Helicobacter pylori (strain HPAG1): pth, Peptidyl-tRNA hydrolase (Q1CRD9; by sequence model)
- Helicobacter pylori (strain J99 / ATCC 700824) (Campylobacter pylori J99): pth, Peptidyl-tRNA hydrolase (Q9ZJC3; by sequence model)
- Helicobacter pylori (strain P12): pth, Peptidyl-tRNA hydrolase (B6JNZ5; by sequence model)
- Helicobacter pylori (strain Shi470): pth, Peptidyl-tRNA hydrolase (B2UVP3; by sequence model)
- Herpetosiphon aurantiacus (strain ATCC 23779 / DSM 785 / 114-95): pth, Peptidyl-tRNA hydrolase (A9B7I9; by sequence model)
- Histophilus somni (strain 129Pt) (Haemophilus somnus): pth, Peptidyl-tRNA hydrolase (Q0I248; by sequence model)
- Histophilus somni (strain 2336) (Haemophilus somnus): pth, Peptidyl-tRNA hydrolase (B0UVY6; by sequence model)
- Hydrogenobaculum sp. (strain Y04AAS1): pth, Peptidyl-tRNA hydrolase (B4U930; by sequence model)
- Hydrogenovibrio crunogenus (strain DSM 25203 / XCL-2) (Thiomicrospira crunogena): pth, Peptidyl-tRNA hydrolase (Q31IN3; by sequence model)
- Hyphomonas neptunium (strain ATCC 15444): pth, Peptidyl-tRNA hydrolase (Q0C2D0; by sequence model)
- Idiomarina loihiensis (strain ATCC BAA-735 / DSM 15497 / L2-TR): pth, Peptidyl-tRNA hydrolase (Q5QV03; by sequence model)
- Jannaschia sp. (strain CCS1): pth, Peptidyl-tRNA hydrolase (Q28LA3; by sequence model)
- Kineococcus radiotolerans (strain ATCC BAA-149 / DSM 14245 / SRS30216): pth, Peptidyl-tRNA hydrolase (A6W6V3; by sequence model)
- Klebsiella variicola (strain 342) (Klebsiella pneumoniae): pth, Peptidyl-tRNA hydrolase (B5XW43; by sequence model)
- Koribacter versatilis (strain Ellin345): pth, Peptidyl-tRNA hydrolase (Q1IHW2; by sequence model)
- Kosmotoga olearia (strain ATCC BAA-1733 / DSM 21960 / TBF 19.5.1): pth, Peptidyl-tRNA hydrolase (C5CFR9; by sequence model)
- Lachnoclostridium phytofermentans (strain ATCC 700394 / DSM 18823 / ISDg) (Clostridium phytofermentans): pth, Peptidyl-tRNA hydrolase (A9KR32; by sequence model)
- Lachnospira eligens (strain ATCC 27750 / DSM 3376 / VPI C15-48 / C15-B4) (Eubacterium eligens): pth, Peptidyl-tRNA hydrolase (C4Z4L5; by sequence model)
- Lacticaseibacillus casei (strain BL23) (Lactobacillus casei): pth, Peptidyl-tRNA hydrolase (B3WAP7; by sequence model)
- Lacticaseibacillus paracasei (strain ATCC 334 / BCRC 17002 / CCUG 31169 / CIP 107868 / KCTC 3260 / NRRL B-441) (Lactobacillus paracasei): pth, Peptidyl-tRNA hydrolase (Q034V1; by sequence model)
- Lactiplantibacillus plantarum (strain ATCC BAA-793 / NCIMB 8826 / WCFS1) (Lactobacillus plantarum): pth, Peptidyl-tRNA hydrolase (Q88Z39; by sequence model)
- Lactobacillus acidophilus (strain ATCC 700396 / NCK56 / N2 / NCFM): pth, Peptidyl-tRNA hydrolase (Q5FMA9; by sequence model)
- Lactobacillus delbrueckii subsp. bulgaricus (strain ATCC 11842 / DSM 20081 / BCRC 10696 / JCM 1002 / NBRC 13953 / NCIMB 11778 / NCTC 12712 / WDCM 00102 / Lb 14): pth, Peptidyl-tRNA hydrolase (Q1GBP4; by sequence model)
- Lactobacillus delbrueckii subsp. bulgaricus (strain ATCC BAA-365 / Lb-18): pth, Peptidyl-tRNA hydrolase (Q04C43; by sequence model)
- Lactobacillus gasseri (strain ATCC 33323 / DSM 20243 / BCRC 14619 / CIP 102991 / JCM 1131 / KCTC 3163 / NCIMB 11718 / NCTC 13722 / AM63): pth, Peptidyl-tRNA hydrolase (Q046E4; by sequence model)
- Lactobacillus helveticus (strain DPC 4571): pth, Peptidyl-tRNA hydrolase (A8YXI6; by sequence model)
- Lactobacillus johnsonii (strain CNCM I-12250 / La1 / NCC 533): pth, Peptidyl-tRNA hydrolase (Q74LA8; by sequence model)
- Lactococcus lactis subsp. cremoris (strain MG1363): pth, Peptidyl-tRNA hydrolase (A2RH85; by sequence model)
- Lactococcus lactis subsp. cremoris (strain SK11): pth, Peptidyl-tRNA hydrolase (Q033H5; by sequence model)
- Lactococcus lactis subsp. lactis (strain IL1403) (Streptococcus lactis): pth, Peptidyl-tRNA hydrolase (Q9CJI1; by sequence model)
- Laribacter hongkongensis (strain HLHK9): pth, Peptidyl-tRNA hydrolase (C1DBA8; by sequence model)
- Latilactobacillus sakei (Lactobacillus sakei): pth, Peptidyl-tRNA hydrolase (O85235; by sequence model)
- Latilactobacillus sakei subsp. sakei (strain 23K) (Lactobacillus sakei subsp. sakei): pth, Peptidyl-tRNA hydrolase (Q38V72; by sequence model)
- Lawsonia intracellularis (strain PHE/MN1-00): pth, Peptidyl-tRNA hydrolase (Q1MQD5; by sequence model)
- Legionella pneumophila (strain Corby): pth, Peptidyl-tRNA hydrolase (A5IAS3; by sequence model)
- Legionella pneumophila (strain Lens): pth, Peptidyl-tRNA hydrolase (Q5WTE7; by sequence model)
- Legionella pneumophila (strain Paris): pth, Peptidyl-tRNA hydrolase (Q5X1N7; by sequence model)
- Legionella pneumophila subsp. pneumophila (strain Philadelphia 1 / ATCC 33152 / DSM 7513): pth, Peptidyl-tRNA hydrolase (Q5ZS66; by sequence model)
- Leifsonia xyli subsp. xyli (strain CTCB07): pth, Peptidyl-tRNA hydrolase (Q6ADQ8; by sequence model)
- Leptospira borgpetersenii serovar Hardjo-bovis (strain JB197): pth, Peptidyl-tRNA hydrolase (Q04TA4; by sequence model)
- Leptospira borgpetersenii serovar Hardjo-bovis (strain L550): pth, Peptidyl-tRNA hydrolase (Q051M6; by sequence model)
- Leptospira interrogans serogroup Icterohaemorrhagiae serovar Lai (strain 56601): pth, Peptidyl-tRNA hydrolase (Q8F3Q2; by sequence model)
- Leptospira interrogans serogroup Icterohaemorrhagiae serovar copenhageni (strain Fiocruz L1-130): pth, Peptidyl-tRNA hydrolase (Q72RZ0; by sequence model)
- Leptothrix cholodnii (strain ATCC 51168 / LMG 8142 / SP-6) (Leptothrix discophora (strain SP-6)): pth, Peptidyl-tRNA hydrolase (B1Y3Q1; by sequence model)
- Leuconostoc mesenteroides subsp. mesenteroides (strain ATCC 8293 / DSM 20343 / BCRC 11652 / CCM 1803 / JCM 6124 / NCDO 523 / NBRC 100496 / NCIMB 8023 / NCTC 12954 / NRRL B-1118 / 37Y): pth, Peptidyl-tRNA hydrolase (Q03Z52; by sequence model)
- Levilactobacillus brevis (strain ATCC 367 / BCRC 12310 / CIP 105137 / JCM 1170 / LMG 11437 / NCIMB 947 / NCTC 947) (Lactobacillus brevis): pth, Peptidyl-tRNA hydrolase (Q03SZ9; by sequence model)
- Ligilactobacillus salivarius (strain UCC118) (Lactobacillus salivarius): pth, Peptidyl-tRNA hydrolase (Q1WSG3; by sequence model)
- Limosilactobacillus fermentum (strain NBRC 3956 / LMG 18251) (Lactobacillus fermentum): pth, Peptidyl-tRNA hydrolase (B2GA68; by sequence model)
- Limosilactobacillus reuteri (strain DSM 20016) (Lactobacillus reuteri): pth, Peptidyl-tRNA hydrolase (A5VI57; by sequence model)
- Limosilactobacillus reuteri subsp. reuteri (strain JCM 1112) (Lactobacillus reuteri): pth, Peptidyl-tRNA hydrolase (B2G5N5; by sequence model)
- Listeria innocua serovar 6a (strain ATCC BAA-680 / CLIP 11262): pth, Peptidyl-tRNA hydrolase (Q92F62; by sequence model)
- Listeria monocytogenes serotype 4a (strain HCC23): pth, Peptidyl-tRNA hydrolase (B8DGL2; by sequence model)
- Listeria monocytogenes serotype 4b (strain CLIP80459): pth, Peptidyl-tRNA hydrolase (C1KYE6; by sequence model)
- Listeria monocytogenes serotype 4b (strain F2365): pth, Peptidyl-tRNA hydrolase (Q724K0; by sequence model)
- Listeria monocytogenes serovar 1/2a (strain ATCC BAA-679 / EGD-e): pth, Peptidyl-tRNA hydrolase (Q8YAD1; by sequence model)
- Listeria welshimeri serovar 6b (strain ATCC 35897 / DSM 20650 / CCUG 15529 / CIP 8149 / NCTC 11857 / SLCC 5334 / V8): pth, Peptidyl-tRNA hydrolase (A0AF11; by sequence model)
- Macrococcoides caseolyticum (strain JCSC5402) (Macrococcus caseolyticus): pth, Peptidyl-tRNA hydrolase (B9E8U9; by sequence model)
- Malacoplasma penetrans (strain HF-2) (Mycoplasma penetrans): pth, Peptidyl-tRNA hydrolase (Q8EWQ8; by sequence model)
- Mannheimia succiniciproducens (strain KCTC 0769BP / MBEL55E): pth, Peptidyl-tRNA hydrolase (Q65V47; by sequence model)
- Maricaulis maris (strain MCS10) (Caulobacter maris): pth, Peptidyl-tRNA hydrolase (Q0ARN8; by sequence model)
- Maridesulfovibrio salexigens (strain ATCC 14822 / DSM 2638 / NCIMB 8403 / VKM B-1763) (Desulfovibrio salexigens): pth, Peptidyl-tRNA hydrolase (C6C0N2; by sequence model)
- Marinobacter nauticus (strain ATCC 700491 / DSM 11845 / VT8) (Marinobacter aquaeolei): pth, Peptidyl-tRNA hydrolase (A1U374; by sequence model)
- Marinomonas sp. (strain MWYL1): pth, Peptidyl-tRNA hydrolase (A6W1C9; by sequence model)
- Mesomycoplasma hyopneumoniae (strain 232) (Mycoplasma hyopneumoniae): pth, Peptidyl-tRNA hydrolase (Q601M5; by sequence model)
- Mesomycoplasma hyopneumoniae (strain 7448) (Mycoplasma hyopneumoniae): pth, Peptidyl-tRNA hydrolase (Q4A8G1; by sequence model)
- Mesomycoplasma hyopneumoniae (strain J / ATCC 25934 / NCTC 10110) (Mycoplasma hyopneumoniae): pth, Peptidyl-tRNA hydrolase (Q4AAD0; by sequence model)
- Mesoplasma florum (strain ATCC 33453 / NBRC 100688 / NCTC 11704 / L1) (Acholeplasma florum): pth, Peptidyl-tRNA hydrolase (Q6F240; by sequence model)
- Mesorhizobium japonicum (strain LMG 29417 / CECT 9101 / MAFF 303099) (Mesorhizobium loti (strain MAFF 303099)): pth, Peptidyl-tRNA hydrolase (Q98HV6; by sequence model)
- Metallosphaera sedula (strain ATCC 51363 / DSM 5348 / JCM 9185 / NBRC 15509 / TH2): pth, Peptidyl-tRNA hydrolase (A4YD82; by sequence model)
- Metamycoplasma arthritidis (strain 158L3-1) (Mycoplasma arthritidis): pth, Peptidyl-tRNA hydrolase (B3PNH1; by sequence model)
- Methanocaldococcus jannaschii (strain ATCC 43067 / DSM 2661 / JAL-1 / JCM 10045 / NBRC 100440) (Methanococcus jannaschii): pth, Peptidyl-tRNA hydrolase (Q60363; by sequence model)
- Methanococcoides burtonii (strain DSM 6242 / NBRC 107633 / OCM 468 / ACE-M): pth, Peptidyl-tRNA hydrolase (Q12WH8; by sequence model)
- Methanococcus aeolicus (strain ATCC BAA-1280 / DSM 17508 / OCM 812 / Nankai-3): pth, Peptidyl-tRNA hydrolase (A6UWF5; by sequence model)
- Methanococcus maripaludis (strain C5 / ATCC BAA-1333): pth, Peptidyl-tRNA hydrolase (A4FYL9; by sequence model)
- Methanococcus maripaludis (strain C6 / ATCC BAA-1332): pth, Peptidyl-tRNA hydrolase (A9A6B6; by sequence model)
- Methanococcus maripaludis (strain C7 / ATCC BAA-1331): pth, Peptidyl-tRNA hydrolase (A6VJR3; by sequence model)
- Methanococcus maripaludis (strain DSM 14266 / JCM 13030 / NBRC 101832 / S2 / LL): pth, Peptidyl-tRNA hydrolase (P61234)
- Methanococcus vannielii (strain ATCC 35089 / DSM 1224 / JCM 13029 / OCM 148 / SB): pth, Peptidyl-tRNA hydrolase (A6USA3; by sequence model)
- Methanopyrus kandleri (strain AV19 / DSM 6324 / JCM 9639 / NBRC 100938): pth, Peptidyl-tRNA hydrolase (Q8TV04; by sequence model)
- Methanosarcina acetivorans (strain ATCC 35395 / DSM 2834 / JCM 12185 / C2A): pth, Peptidyl-tRNA hydrolase (Q8TKX4; by sequence model)
- Methanosarcina barkeri (strain Fusaro / DSM 804): pth, Peptidyl-tRNA hydrolase (Q466V4; by sequence model)
- Methanosarcina mazei (strain ATCC BAA-159 / DSM 3647 / Goe1 / Go1 / JCM 11833 / OCM 88) (Methanosarcina frisia): pth, Peptidyl-tRNA hydrolase (Q8Q0M4; by sequence model)
- Methanothermobacter thermautotrophicus (strain ATCC 29096 / DSM 1053 / JCM 10044 / NBRC 100330 / Delta H) (Methanobacterium thermoautotrophicum): pth, Peptidyl-tRNA hydrolase (O27732; by sequence model)
- Methylacidiphilum infernorum (isolate V4) (Methylokorus infernorum (strain V4)): pth, Peptidyl-tRNA hydrolase (B3E0Q7; by sequence model)
- Methylibium petroleiphilum (strain ATCC BAA-1232 / LMG 22953 / PM1): pth, Peptidyl-tRNA hydrolase (A2SKU1; by sequence model)
- Methylobacillus flagellatus (strain ATCC 51484 / DSM 6875 / VKM B-1610 / KT): pth, Peptidyl-tRNA hydrolase (Q1H3J3; by sequence model)
- Methylobacterium nodulans (strain LMG 21967 / CNCM I-2342 / ORS 2060): pth, Peptidyl-tRNA hydrolase (B8IFN4; by sequence model)
- Methylobacterium radiotolerans (strain ATCC 27329 / DSM 1819 / JCM 2831 / NBRC 15690 / NCIMB 10815 / 0-1): pth, Peptidyl-tRNA hydrolase (B1M1C0; by sequence model)
- Methylobacterium sp. (strain 4-46): pth, Peptidyl-tRNA hydrolase (B0UGY2; by sequence model)
- Methylocella silvestris (strain DSM 15510 / CIP 108128 / LMG 27833 / NCIMB 13906 / BL2): pth, Peptidyl-tRNA hydrolase (B8EK40; by sequence model)
- Methylococcus capsulatus (strain ATCC 33009 / NCIMB 11132 / Bath): pth, Peptidyl-tRNA hydrolase (Q60A14; by sequence model)
- Methylorubrum extorquens (strain CM4 / NCIMB 13688) (Methylobacterium extorquens): pth, Peptidyl-tRNA hydrolase (B7KNU7; by sequence model)
- Methylorubrum extorquens (strain PA1) (Methylobacterium extorquens): pth, Peptidyl-tRNA hydrolase (A9W5L3; by sequence model)
- Methylorubrum populi (strain ATCC BAA-705 / NCIMB 13946 / BJ001) (Methylobacterium populi): pth, Peptidyl-tRNA hydrolase (B1Z9F8; by sequence model)
- Moorella thermoacetica (strain ATCC 39073 / JCM 9320): pth, Peptidyl-tRNA hydrolase (Q2RMC1; by sequence model)
- Mus musculus (Mouse): Ptrhd1, Putative peptidyl-tRNA hydrolase PTRHD1 (D3Z4S3; by similarity); Ptrh1, Probable peptidyl-tRNA hydrolase (Q8BW00; physiological direction left-to-right; by similarity); Mrpl58, Large ribosomal subunit protein mL62 (Q8R035); Ptrh2, Peptidyl-tRNA hydrolase 2, mitochondrial (Q8R2Y8; by similarity)
- Mycobacterium avium (strain 104): pth, Peptidyl-tRNA hydrolase (A0QBW3; by sequence model)
- Mycobacterium bovis (strain ATCC BAA-935 / AF2122/97): pth, Peptidyl-tRNA hydrolase (P65866; by sequence model)
- Mycobacterium bovis (strain BCG / Pasteur 1173P2): pth, Peptidyl-tRNA hydrolase (A1KHF2; by sequence model)
- Mycobacterium bovis (strain BCG / Tokyo 172 / ATCC 35737 / TMC 1019): pth, Peptidyl-tRNA hydrolase (C1AM05; by sequence model)
- Mycobacterium leprae (strain Br4923): pth, Peptidyl-tRNA hydrolase (B8ZU62; by sequence model)
- Mycobacterium leprae (strain TN): pth, Peptidyl-tRNA hydrolase (Q9CD49; by sequence model)
- Mycobacterium marinum (strain ATCC BAA-535 / M): pth, Peptidyl-tRNA hydrolase (B2HDJ5; by sequence model)
- Mycobacterium sp. (strain JLS): pth, Peptidyl-tRNA hydrolase (A3Q5H1; by sequence model)
- Mycobacterium sp. (strain KMS): pth, Peptidyl-tRNA hydrolase (A1UL23; by sequence model)
- Mycobacterium sp. (strain MCS): pth, Peptidyl-tRNA hydrolase (Q1B425; by sequence model)
- Mycobacterium tuberculosis (strain ATCC 25177 / H37Ra): pth, Peptidyl-tRNA hydrolase (A5U157; by sequence model)
- Mycobacterium tuberculosis (strain CDC 1551 / Oshkosh): pth, Peptidyl-tRNA hydrolase (P9WHN6; by sequence model)
- Mycobacterium ulcerans (strain Agy99): pth, Peptidyl-tRNA hydrolase (A0PW66; by sequence model)
- Mycobacteroides abscessus (strain ATCC 19977 / DSM 44196 / CCUG 20993 / CIP 104536 / JCM 13569 / NCTC 13031 / TMC 1543 / L948) (Mycobacterium abscessus): pth, Peptidyl-tRNA hydrolase (B1MKD8; by sequence model)
- Mycolicibacterium gilvum (strain PYR-GCK) (Mycobacterium gilvum (strain PYR-GCK)): pth, Peptidyl-tRNA hydrolase (A4T6N5; by sequence model)
- Mycolicibacterium paratuberculosis (strain ATCC BAA-968 / K-10) (Mycobacterium paratuberculosis): pth, Peptidyl-tRNA hydrolase (Q741V9; by sequence model)
- Mycolicibacterium smegmatis (strain ATCC 700084 / mc(2)155) (Mycobacterium smegmatis): pth, Peptidyl-tRNA hydrolase (A0R3D3; by sequence model)
- Mycolicibacterium vanbaalenii (strain DSM 7251 / JCM 13017 / BCRC 16820 / KCTC 9966 / NRRL B-24157 / PYR-1) (Mycobacterium vanbaalenii): pth, Peptidyl-tRNA hydrolase (A1TEG1; by sequence model)
- Mycoplasma capricolum subsp. capricolum (strain California kid / ATCC 27343 / NCTC 10154): pth, Peptidyl-tRNA hydrolase (Q2ST16; by sequence model)
- Mycoplasma mobile (strain ATCC 43663 / 163K / NCTC 11711) (Mesomycoplasma mobile): pth, Peptidyl-tRNA hydrolase (Q6KHA3; by sequence model)
- Mycoplasma mycoides subsp. mycoides SC (strain CCUG 32753 / NCTC 10114 / PG1): pth, Peptidyl-tRNA hydrolase (Q6MS28; by sequence model)
- Mycoplasmoides gallisepticum (strain R(low / passage 15 / clone 2)) (Mycoplasma gallisepticum): pth, Peptidyl-tRNA hydrolase (Q8RLD7; by sequence model)
- Mycoplasmoides genitalium (strain ATCC 33530 / DSM 19775 / NCTC 10195 / G37) (Mycoplasma genitalium): pth, Peptidyl-tRNA hydrolase (P47329; by sequence model)
- Mycoplasmoides pneumoniae (strain ATCC 29342 / M129 / Subtype 1) (Mycoplasma pneumoniae): pth, Peptidyl-tRNA hydrolase (P78034; by sequence model)
- Mycoplasmopsis agalactiae (strain NCTC 10123 / CIP 59.7 / PG2) (Mycoplasma agalactiae): pth, Peptidyl-tRNA hydrolase (A5IZI8; by sequence model)
- Mycoplasmopsis pulmonis (strain UAB CTIP) (Mycoplasma pulmonis): pth, Peptidyl-tRNA hydrolase (Q98PE2; by sequence model)
- Mycoplasmopsis synoviae (strain 53) (Mycoplasma synoviae): pth, Peptidyl-tRNA hydrolase (Q4A5E8; by sequence model)
- Myxococcus xanthus (strain DK1622): pth, Peptidyl-tRNA hydrolase (Q1D292; by sequence model)
- Nanoarchaeum equitans (strain Kin4-M): pth, Peptidyl-tRNA hydrolase (P61235)
- Neisseria gonorrhoeae (strain ATCC 700825 / FA 1090): pth, Peptidyl-tRNA hydrolase (Q5F9L4; by sequence model)
- Neisseria gonorrhoeae (strain NCCP11945): pth, Peptidyl-tRNA hydrolase (B4RK78; by sequence model)
- Neisseria meningitidis serogroup A / serotype 4A (strain DSM 15465 / Z2491): pth, Peptidyl-tRNA hydrolase (Q9JV42; by sequence model)
- Neisseria meningitidis serogroup B (strain ATCC BAA-335 / MC58): pth, Peptidyl-tRNA hydrolase (Q9K029; by sequence model)
- Neisseria meningitidis serogroup C (strain 053442): pth, Peptidyl-tRNA hydrolase (A9M3M7; by sequence model)
- Neisseria meningitidis serogroup C / serotype 2a (strain ATCC 700532 / DSM 15464 / FAM18): pth, Peptidyl-tRNA hydrolase (A1KT53; by sequence model)
- Nitratidesulfovibrio vulgaris (strain ATCC 29579 / DSM 644 / CCUG 34227 / NCIMB 8303 / VKM B-1760 / Hildenborough) (Desulfovibrio vulgaris): pth, Peptidyl-tRNA hydrolase (Q72BR1; by sequence model)
- Nitratidesulfovibrio vulgaris (strain DP4) (Desulfovibrio vulgaris): pth, Peptidyl-tRNA hydrolase (A1VDR1; by sequence model)
- Nitratidesulfovibrio vulgaris (strain DSM 19637 / Miyazaki F) (Desulfovibrio vulgaris): pth, Peptidyl-tRNA hydrolase (B8DKL7; by sequence model)
- Nitrobacter hamburgensis (strain DSM 10229 / NCIMB 13809 / X14): pth, Peptidyl-tRNA hydrolase (Q1QIV8; by sequence model)
- Nitrobacter winogradskyi (strain ATCC 25391 / DSM 10237 / CIP 104748 / NCIMB 11846 / Nb-255): pth, Peptidyl-tRNA hydrolase (Q3SPM7; by sequence model)
- Nitrosococcus oceani (strain ATCC 19707 / BCRC 17464 / JCM 30415 / NCIMB 11848 / C-107): pth, Peptidyl-tRNA hydrolase (Q3JDQ7; by sequence model)
- Nitrosomonas europaea (strain ATCC 19718 / CIP 103999 / KCTC 2705 / NBRC 14298): pth, Peptidyl-tRNA hydrolase (Q82TQ6; by sequence model)
- Nitrosomonas eutropha (strain DSM 101675 / C91 / Nm57): pth, Peptidyl-tRNA hydrolase (Q0AGY5; by sequence model)
- Nitrosospira multiformis (strain ATCC 25196 / NCIMB 11849 / C 71): pth, Peptidyl-tRNA hydrolase (Q2YBH2; by sequence model)
- Nocardia farcinica (strain IFM 10152): pth, Peptidyl-tRNA hydrolase (Q5YPZ6; by sequence model)
- Nostoc punctiforme (strain ATCC 29133 / PCC 73102): pth, Peptidyl-tRNA hydrolase (B2JA15; by sequence model)
- Nostoc sp. (strain PCC 7120 / SAG 25.82 / UTEX 2576): pth, Peptidyl-tRNA hydrolase (Q8YYK4; by sequence model)
- Novosphingobium aromaticivorans (strain ATCC 700278 / DSM 12444 / CCUG 56034 / CIP 105152 / NBRC 16084 / F199): pth, Peptidyl-tRNA hydrolase (Q2G6G8; by sequence model)
- Oceanobacillus iheyensis (strain DSM 14371 / CIP 107618 / JCM 11309 / KCTC 3954 / HTE831): pth, Peptidyl-tRNA hydrolase (Q8CXP8; by sequence model)
- Oleidesulfovibrio alaskensis (strain ATCC BAA-1058 / DSM 17464 / G20) (Desulfovibrio alaskensis): pth, Peptidyl-tRNA hydrolase (Q30ZH1; by sequence model)
- Onion yellows phytoplasma (strain OY-M): pth, Peptidyl-tRNA hydrolase (Q6YR64; by sequence model)
- Oryza sativa subsp. japonica (Rice): Os01g0693900, Peptidyl-tRNA hydrolase, mitochondrial (Q5N9Q7)
- Paenarthrobacter aurescens (strain TC1): pth, Peptidyl-tRNA hydrolase (A1R4G4; by sequence model)
- Parabacteroides distasonis (strain ATCC 8503 / DSM 20701 / CIP 104284 / JCM 5825 / NCTC 11152): pth, Peptidyl-tRNA hydrolase (A6L8V3; by sequence model)
- Paraburkholderia phymatum (strain DSM 17167 / CIP 108236 / LMG 21445 / STM815) (Burkholderia phymatum): pth, Peptidyl-tRNA hydrolase (B2JCN7; by sequence model)
- Paraburkholderia phytofirmans (strain DSM 17436 / LMG 22146 / PsJN) (Burkholderia phytofirmans): pth, Peptidyl-tRNA hydrolase (B2SXG3; by sequence model)
- Paraburkholderia xenovorans (strain LB400): pth, Peptidyl-tRNA hydrolase (Q145X4; by sequence model)
- Paracidovorax citrulli (strain AAC00-1) (Acidovorax citrulli): pth, Peptidyl-tRNA hydrolase (A1TT75; by sequence model)
- Paracoccus denitrificans (strain Pd 1222): pth, Peptidyl-tRNA hydrolase (A1B1H5; by sequence model)
- Paramagnetospirillum magneticum (strain ATCC 700264 / AMB-1) (Magnetospirillum magneticum): pth, Peptidyl-tRNA hydrolase (Q2VZ24; by sequence model)
- Parasynechococcus marenigrum (strain WH8102): pth, Peptidyl-tRNA hydrolase (Q7U9I5; by sequence model)
- Parvibaculum lavamentivorans (strain DS-1 / DSM 13023 / NCIMB 13966): pth, Peptidyl-tRNA hydrolase (A7HVD7; by sequence model)
- Pasteurella multocida (strain Pm70): pth, Peptidyl-tRNA hydrolase (P57820; by sequence model)
- Pectobacterium atrosepticum (strain SCRI 1043 / ATCC BAA-672) (Erwinia carotovora subsp. atroseptica): pth, Peptidyl-tRNA hydrolase (Q6D557; by sequence model)
- Pectobacterium carotovorum subsp. carotovorum (strain PC1): pth, Peptidyl-tRNA hydrolase (C6DHY7; by sequence model)
- Pediococcus pentosaceus (strain ATCC 25745 / CCUG 21536 / LMG 10740 / 183-1w): pth, Peptidyl-tRNA hydrolase (Q03DZ8; by sequence model)
- Pelagibacter ubique (strain HTCC1062): pth, Peptidyl-tRNA hydrolase (Q4FPG9; by sequence model)
- Pelobacter propionicus (strain DSM 2379 / NBRC 103807 / OttBd1): pth, Peptidyl-tRNA hydrolase (A1AM05; by sequence model)
- Pelodictyon phaeoclathratiforme (strain DSM 5477 / BU-1): pth, Peptidyl-tRNA hydrolase (B4SGM1; by sequence model)
- Persephonella marina (strain DSM 14350 / EX-H1): pth, Peptidyl-tRNA hydrolase (C0QQW6; by sequence model)
- Phenylobacterium zucineum (strain HLK1): pth, Peptidyl-tRNA hydrolase (B4R8Q8; by sequence model)
- Phocaeicola vulgatus (strain ATCC 8482 / DSM 1447 / JCM 5826 / CCUG 4940 / NBRC 14291 / NCTC 11154) (Bacteroides vulgatus): pth, Peptidyl-tRNA hydrolase (A6L6X1; by sequence model)
- Photobacterium profundum (strain SS9): pth, Peptidyl-tRNA hydrolase (Q6LNA9; by sequence model)
- Photorhabdus laumondii subsp. laumondii (strain DSM 15139 / CIP 105565 / TT01) (Photorhabdus luminescens subsp. laumondii): pth, Peptidyl-tRNA hydrolase (Q7N5A1; by sequence model)
- Phytoplasma australiense: pth, Peptidyl-tRNA hydrolase (B1VAH1; by sequence model)
- Phytoplasma mali (strain AT): pth, Peptidyl-tRNA hydrolase (B3QZM3; by sequence model)
- Polaromonas sp. (strain JS666 / ATCC BAA-500): pth, Peptidyl-tRNA hydrolase (Q12E01; by sequence model)
- Polynucleobacter asymbioticus (strain DSM 18221 / CIP 109841 / QLW-P1DMWA-1) (Polynucleobacter necessarius subsp. asymbioticus): pth, Peptidyl-tRNA hydrolase (A4T070; by sequence model)
- Polynucleobacter necessarius subsp. necessarius (strain STIR1): pth, Peptidyl-tRNA hydrolase (B1XS66; by sequence model)
- Porphyromonas gingivalis (strain ATCC 33277 / DSM 20709 / CIP 103683 / JCM 12257 / NCTC 11834 / 2561): pth, Peptidyl-tRNA hydrolase (B2RHF2; by sequence model)
- Porphyromonas gingivalis (strain ATCC BAA-308 / W83): pth, Peptidyl-tRNA hydrolase (Q7MXK9; by sequence model)
- Prochlorococcus marinus (strain AS9601): pth, Peptidyl-tRNA hydrolase (A2BP49; by sequence model)
- Prochlorococcus marinus (strain MIT 9215): pth, Peptidyl-tRNA hydrolase (A8G2Q9; by sequence model)
- Prochlorococcus marinus (strain MIT 9301): pth, Peptidyl-tRNA hydrolase (A3PAX1; by sequence model)
- Prochlorococcus marinus (strain MIT 9303): pth, Peptidyl-tRNA hydrolase (A2CCI1; by sequence model)
- Prochlorococcus marinus (strain MIT 9312): pth, Peptidyl-tRNA hydrolase (Q31CT2; by sequence model)
- Prochlorococcus marinus (strain MIT 9313): pth, Peptidyl-tRNA hydrolase (Q7V4V4; by sequence model)
- Prochlorococcus marinus (strain MIT 9515): pth, Peptidyl-tRNA hydrolase (A2BUN1; by sequence model)
- Prochlorococcus marinus (strain NATL1A): pth, Peptidyl-tRNA hydrolase (A2C082; by sequence model)
